Canonical WNT/Beta-catenin signaling genes marked in green are hypermethylated in parous women (suggesting down-regulation of the gene in parous women)
The Genomic Signature of Breast Cancer Prevention. Jose Russo, et al. Genes (Basel). 2014 Mar;5(1):65-83. PMC3978512, F3

Canonical WNT/β-catenin signaling genes marked in green are hypermethylated in parous women (suggesting down-regulation of the gene in parous women). Genes in red are hypermethylated within nulliparous women. Genes marked with (*) were observed differentially expressed the microarray data. This canonical pathway was generated through the use of IPA (Ingenuity® Systems) [].

Candidate Homo sapiens genes, from OCR of the figure and alias matching: WIF1, SRC, ILK, TAB1, PIN1, CTNNB1, APC, MDM2, NLK, HDAC1, TCF4, MMP7, CD44, SFRP1, DKK1
